Interstitial oedema elicited by extracellular trypomastigotes might offer a window of opportunity for infection of heart cells via the endothelin/kinin pathways
Trypanosoma cruzi invades host cells through the activation of endothelin and bradykinin receptors: a converging pathway leading to chagasic vasculopathy. Daniele Andrade, et al. Br J Pharmacol. 2012 Mar;165(5):1333-1347. PMC3372720, Figure 8

Interstitial oedema elicited by extracellular trypomastigotes might offer a window of opportunity for infection of heart cells via the endothelin/kinin pathways. Despite the scanty presence of parasitized heart cells in the myocardium of chronically infected Chagasic patients, we may predict that these pseudocysts occasionally burst (right/bottom side of panel), releasing high numbers of pro-inflammatory trypomastigotes into the surrounding interstitial spaces. On the left side of the panel, innate sentinel cells, such as macrophages and endothelin-positive mast cells, initiate inflammation through the sensing of microbial TLR2 ligands shed by extracellular TCTs. Following TLR2 signalling, activated mast cells may release ET-1, which then amplifies inflammation in an autocrine manner through ETR-driven secretion of histamine and TNF-α. Acting synergistically with CXC chemokines, these vasoactive mediators activate CXCR2 expressed by neutrophils/endothelium (). We hypothesize that the ETR/B2R-driven leakage of plasma increases the concentrations of blood-borne kininogens and ET-1 (present at high levels in the serum of Chagasic patients) in the trypomastigote-laden infection sites (upper side of panel). T. cruzi trypomastigotes may then exploit this window of opportunity to invade cardiovascular cells via interdependent activation of ETRs and B2R and/or engaging the inducible B1R pathway (). The extracellular parasites may also take advantage of the up-regulated activation of ET-1/ETR pathway in parasite-infected cardiomyocytes () to persistently infect cardiomyocytes in chronic Chagasic patients.
